Menaquinone biosynthesis in Chlorobium luteolum (strain DSM 273 / BCRC 81028 / 2530) (Pelodictyon luteolum)

Class: Quinol/quinone metabolism

Member: 2-succinyl-5-enolpyruvyl-6-hydroxy-3-cyclohexene-1-carboxylate synthase, gene menD (Plut_0331), UniProt Q3B612, EC 2.2.1.9
  isochorismate + 2-oxoglutarate + H(+) = 5-enolpyruvoyl-6-hydroxy-2-succinyl-cyclohex-3-ene-1-carboxylate + CO2 [RHEA:25593]
  Cofactors: Mg(2+), Mn(2+), thiamine diphosphate
  Evidence for the pathway: by sequence model
